Pathway figure: Cellular Oxygen Sensors
Paper: Turning the Oxygen Dial: Balancing the Highs and Lows. Alan H. Baik, et al. Trends Cell Biol. ;30(7):516-536. PMC7391449, F1
Candidate Homo sapiens genes, from OCR of the figure and alias matching: HIF1A, EPO, HK2, BNIP3, TFRC

Caption: (A)The PHD-HIF-pVHL oxygen sensing pathway is conserved across all metazoans. Under normoxic conditions, PHD proteins hydroxylate the HIF-α transcription factor at two highly-conserved prolyl residues on the oxygen-dependent degradation domain, leading to its recognition by the tumor suppressor, pVHL. pVHL is the recognition component of a ubiquitin E3 ligase complex that polyubiquitylates HIF-α, marking it for proteasomal degradation by the 26S proteasome. Factor inhibiting HIF1 (FIH-1) is an asparagine hydroxylase that hydroxylates HIF in normoxia and prevents recruitment of the transcription coactivators, p300 and CBP. (B) Under hypoxic conditions, HIF-α is not degraded. HIF-α accumulates in the cytosol and translocates to the nucleus, where it binds to the conserved HRE sequence on DNA, its constitutively active and oxygen-insensitive partner, HIF-1β (ARNT), and the transcription coactivators, p300 and CBP. This complex transcriptionally activates hundreds of genes that allow cells to adapt to hypoxic environments, including VEGF, EPO, HK2, BNIP3, and TFRC. (C) There are various oxygen sensors across organisms, including Gram-negative bacteria (Rhizobium meliloti and Escherichia coli), fission yeast (Schizosaccharomyces pombe), plants (Arabidopsis thaliana), and metazoans (e.g., Homo sapiens). These systems, including the FixL sensor kinase and FixJ transcriptional response regulator, Aer flavoprotein, sre1 and mga2 transcriptional regulators, RAP2.12 transcription factor, histone demethylases, chemosensory cells in the carotid body, and intrapulmonary neuroepithelial bodies, transduce oxygen-dependent reactions into a signaling cascade that result in adaptive responses in hypoxic conditions. Abbreviations: BNIP3, BCL2 interacting protein 3; CBP, cyclic-AMP response element binding protein (CREB) binding protein; EPO, erythropoietin; TFRC, transferrin receptor; HIF, hypoxia-inducible factor; HK2, hexokinase-2, HRE, hypoxia response element; PHD, prolyl hydroxylase domain; pVHL, von-Hippel-Lindau tumor suppressor protein; VEGF, vascular endothelial growth factor.
